Curated chemical-gene interactions, Comparative Toxicogenomics Database
Organism: Rattus norvegicus

Effects on cell and tissue processes:
- the compound results in decreased regulation of blood pressure, in Cardiovascular System (PMID 3488222)
- the compound results in decreased regulation of heart rate, in Cardiovascular System (PMID 3488222)
- the compound inhibits the reaction [Dinoprost results in increased vasoconstriction], in Arteries (PMID 3488222)
- the compound inhibits the reaction [Phenylephrine results in increased vasoconstriction], in Aorta (PMID 28741374)
- the compound inhibits the reaction [Potassium Chloride results in increased vasoconstriction], in Arteries (PMID 3488222)
- soybean oil, phospholipid emulsion inhibits the reaction [the compound inhibits the reaction [Phenylephrine results in increased vasoconstriction]], in Aorta (PMID 28741374)

Compound: Bepridil (MeSH D015764)
